alkal2a (ZFIN:ZDB-GENE-100922-116)
GO-CAM causal activity model. Organism: Danio rerio.

Annotated activities:
- alkal2a acts causally upstream of or within iridophore differentiation [PMID 29078341]